Pathway figure: S-ADENOSYLMETHIONINE TREATMENT OF ALCOHOLIC LIVER DISEASE: A DOUBLE-BLIND, RANDOMIZED, PLACEBO-CONTROLLED TRIAL
Paper: S-ADENOSYLMETHIONINE TREATMENT OF ALCOHOLIC LIVER DISEASE: A DOUBLE-BLIND, RANDOMIZED, PLACEBO-CONTROLLED TRIAL. Valentina Medici, et al. Alcohol Clin Exp Res. ;35(11):1960-1965. PMC3315189, Figure 1
Candidate Homo sapiens genes, from OCR of the figure and alias matching: MAT1A, HLA-DRB1, GNMT, CBS

Caption: Methionine is converted by methionine adenosyltransferase (MAT1A) to S-adenosylmethionine (SAM), which is subsequently metabolized to S-adenosylhomocysteine (SAH) by donating its methyl moiety to DNA methyltransferases (DNMTs) or to other methyltransferases that include glycine N-methyltransferase (GNMT). SAH hydrolase (SAHH) regulates the bi-directional reaction that leads to the synthesis of homocysteine from SAH or vice versa. Completing the cycle, homocysteine is converted to methionine by methionine synthase (MS), but is also reduced through the transsulfuration pathway, which leads to the synthesis of glutathione (GSH). This pathway is regulated by the vitamin B6-dependent enzymes cystathionine β synthase (CβS) and γ-cystathionase. Alpha-aminobutyric acid (ABU) is the collateral product of the reaction catalyzed by cystathionase.
